Organism: Exiguobacterium artemiae (strain DSM 17290 / CCUG 55495 / CIP 109462 / JCM 13490 / 255-15) (Exiguobacterium sibiricum)

Member: Glycogen synthase, gene glgA (Exig_0670), UniProt B1YK70, EC 2.4.1.21
  [(1->4)-alpha-D-glucosyl](n) + ADP-alpha-D-glucose = [(1->4)-alpha-D-glucosyl](n+1) + ADP + H(+) [RHEA:18189]
  Function: Synthesizes alpha-1,4-glucan chains using ADP-glucose.
  Evidence for the pathway: by sequence model
Member: Glucose-1-phosphate adenylyltransferase, gene glgC (Exig_0668), UniProt B1YK68, EC 2.7.7.27
  alpha-D-glucose 1-phosphate + ATP + H(+) = ADP-alpha-D-glucose + diphosphate [RHEA:12120]
  Evidence for the pathway: by sequence model

Pathway: glycogen biosynthesis (glycan biosynthesis) in Exiguobacterium artemiae (strain DSM 17290 / CCUG 55495 / CIP 109462 / JCM 13490 / 255-15) (Exiguobacterium sibiricum).
